Relations of Homo sapiens OGFOD1 in PhosphoSitePlus, through Pathway Commons

OGFOD1 has its phosphorylation controlled by CDK7 [PMID 34298635]; CDK9 [PMID 34298635].